MNXR169986: reaction in the MetaNetX namespace

Reaction: H(+) + 5alpha-dihydrotestosterone 17-O-(beta-D-glucuronate) + NADPH = 3alpha-hydroxy-5alpha-androstane 17-O-(beta-D-glucuronate) + NADP(+)
Mass and charge balanced.
Compounds:
- H(+) (MNXM1; mnx:PROTON), H, charge 1, SMILES [H+]
- 5alpha-dihydrotestosterone 17-O-(beta-D-glucuronate) (MNXM488079; chebi:136914), C25H37O8, charge -1, SMILES C[C@]12CCC(=O)C[C@@H]1CC[C@@H]1[C@@H]2CC[C@]2(C)[C@@H](O[C@@H]3O[C@H](C(=O)[O-])[C@@H](O)[C@H](O)[C@H]3O)CC[C@@H]12
- NADPH (MNXM738702; chebi:57783), C21H26N7O17P3, charge -4, SMILES NC(=O)C1=CN([C@@H]2O[C@H](COP(=O)([O-])OP(=O)([O-])OC[C@H]3O[C@@H](N4C=NC5=C4N=CN=C5N)[C@H](OP(=O)([O-])[O-])[C@@H]3O)[C@@H](O)[C@H]2O)C=CC1
- 3alpha-hydroxy-5alpha-androstane 17-O-(beta-D-glucuronate) (MNXM488513; chebi:133519), C25H39O8, charge -1, SMILES C[C@]12CC[C@@H](O)C[C@@H]1CC[C@@H]1[C@@H]2CC[C@]2(C)[C@@H](O[C@@H]3O[C@H](C(=O)[O-])[C@@H](O)[C@H](O)[C@H]3O)CC[C@@H]12
- NADP(+) (MNXM5; chebi:58349), C21H25N7O17P3, charge -3, SMILES NC(=O)C1=CC=C[N+]([C@@H]2O[C@H](COP(=O)([O-])OP(=O)([O-])OC[C@H]3O[C@@H](N4C=NC5=C4N=CN=C5N)[C@H](OP(=O)([O-])[O-])[C@@H]3O)[C@@H](O)[C@H]2O)=C1

The same reaction in each source database:
- Rhea 53112: 3alpha-hydroxy-5alpha-androstane 17-O-(beta-D-glucuronate) + NADP(+) = 5alpha-dihydrotestosterone 17-O-(beta-D-glucuronate) + NADPH + H(+)
